# Fnr regulon

Organism: Geobacillus kaustophilus HTA426
Source: RegPrecise 3
Regulator type: Transcription factor
Regulation mode: activator
Size: 2 genes in 2 operons
Method: comparative genomics reconstruction; positions are relative to the first gene's start codon

Regulated operons:
Operon ldh
  Site: TGTGAATATATTCACA at -40 (score 4.9)
  ldh (GK0475): L-lactate dehydrogenase (EC 1.1.1.27)
Operon narK
  Site: TGTGATCAACCTCACA at -68 (score 4.7)
  narK (GK0766): Nitrate/nitrite transporter

Biological process: Anaerobic metabolism
Effector: Oxygen
Regulator family: CRP
Regulator locus tag: GK0788, GK0768
Regulog: Fnr - Bacillales
